Drug: Nimazone (USAN)
KEGG drug D05168

[Properties]
- Formula: C11H9ClN4O
- Exact mass: 248.0465
- Mol weight: 248.67

[Efficacy]
- Anti-inflammatory

[Cross-references]
- CAS: 17230-89-6
- PubChem: 47206892
- ChEBI: 229882
- LigandBox: D05168
- NIKKAJI: J9.084K
